Toluene
Homo sapiens, Comparative Toxicogenomics Database, MeSH D014050

Toluene results in increased expression of mRNA:
- ARID4A, B3GNT5, BACH1, BAZ1A, BOD1L1, CCDC88A, CCL2, CD83, CYP2U1, DMGDH, GCLM, GOLGA4, IFIH1, IFIT5, LINC00342, MIR1185-1, MIR1290, MIR135A1, MIR181C, MIR191, MIR210, MIR2392, MIR3194, MIR345, MIR361, MIR3663, MIR371A, MIR424, MIR4271, MIR4298, MIR4327, MIR4478, MIR4481, MIR4534, MIR4690, MIR4698, MIR4778, MIR4800, MIR483, MIR5703, MIR575, MIR5787, MIR6073, MIR6086, MIR630, MIR642A, MIR6510, MIR652, MIR663A, MIR6752, MIR6769B, MIR6775, MIR6785, MIR6786, MIR6807, MIR6858, MIR6867, MIR7108, MIR7109, MIR7150, MIR718, MIR758, MIR765, MIR8060, MIR874, MOB1B, SAMD9, SEMA5A (PMID 28245982)
- BCL2A1, BCL6, BIRC3, BTG1, CTH, CXCL8, CXCR4, DENND5A, DNAJB9, EGR3, ELOVL6, EVI2A, FILIP1L, GADD45A, HERC5, HIVEP2, HMOX1, HNRNPLL, IFIT1, IFIT2, IFIT3, IFNGR2, MAP3K8, MXD1, NCF2, NEDD9, NFAT5, NFIB, NFKBIA, PELI1, PMAIP1, PRNP, PTGER2, RAB8B, RELB, RNF149, SESN2, SLC38A2, SLC7A11, STX11, TNFAIP3, USP18, XBP1, ZC3HAV1, ZCCHC2 (PMID 20359517)
- ACHE, ACTL7A, ALDH3B1, ARHGEF10, CATSPERG, CD99L2, DPYSL4, GTPBP6, GYPE, HRC, KCNK3, KRTAP23-1, LCE3D, MYOG, PEBP4, PRTFDC1, RARA, RARG, SLC22A8, SLC25A47, TLCD4, TNXB, UBL4B, UCKL1, WNK4, ZBTB32 (PMID 26717081)
- ALOX15, FLNA, FOS (PMID 33064461)
- CYP1A1, CYP2F1 (PMID 30910524)
- CYP2E1 (PMID 16581535)
- NQO1 (PMID 9029048)

Toluene results in decreased expression of mRNA:
- ABCA2, ABCB9, ABHD8, ABLIM2, ABR, ABTB1, ACAP3, ACBD4, ACLY, ACOT2, ACSL1, ACTC1, ACTL6B, ACVR2B, ADAM19, ADAMTS13, ADAMTSL1, ADAMTSL2, ADAMTSL3, ADAP1, ADARB2, ADAT3, COQ8A, ADD2, ADIPOQ, ADM, ADPRHL1, ASIC4, COQ8B, MAB21L2, RPS6KA1, SGSM2 (PMID 26717081)
- BAP1, CAVIN3, CHD3, EXOSC6, GFER, HERC2, KIF13B, LPCAT4, LTBP4, MIR212, PEX19, PROCA1, RHOH, RRP1, SUGCT, TINAGL1, WDR1 (PMID 28245982)
- ANKRD11, PML (PMID 33438815)
- CYP1B1 (PMID 20359517)
- IL1R1 (PMID 33064461)

Toluene results in increased methylation of gene:
- ABCA2, ABCB9, ABHD8, ABLIM2, ABR, ABTB1, ACAP3, ACBD4, ACLY, ACOT2, ACSL1, ACTC1, ACTL6B, ACVR2B, ADAM19, ADAMTS13, ADAMTSL1, ADAMTSL2, ADAMTSL3, ADAP1, ADARB2, ADAT3, COQ8A, ADD2, ADIPOQ, ADM, ADPRHL1, ASIC4, COQ8B, MAB21L2, RPS6KA1, SGSM2 (PMID 26717081)
- ANKRD11, PML (PMID 33438815)

Toluene results in decreased methylation of gene:
- ACHE, ACTL7A, ALDH3B1, ARHGEF10, CATSPERG, CD99L2, DPYSL4, GTPBP6, GYPE, HRC, KCNK3, KRTAP23-1, LCE3D, MYOG, PEBP4, PRTFDC1, RARA, RARG, SLC22A8, SLC25A47, TLCD4, TNXB, UBL4B, UCKL1, WNK4, ZBTB32 (PMID 26717081)

Toluene affects the methylation of promoter:
- CYP2E1, IL6 (PMID 25963742)

Toluene results in increased expression of protein:
- HSPA5 (PMID 12183065)
- PTGS2 (PMID 21801798)

Toluene results in decreased activity of protein:
- CAT (PMID 16169704)

Toluene affects the activity of protein:
- CYP2E1 (PMID 25963742)

Toluene results in decreased methylation of 5' UTR:
- CYP2E1 (PMID 32437847)

Toluene results in increased activity of protein:
- NQO1 (PMID 9029048)

Toluene results in increased phosphorylation of protein:
- TP53 (PMID 8076368)

Interactions in context:
- [Toluene co-treated with ethylbenzene co-treated with Xylenes] results in decreased methylation of ACE gene (PMID 26018793)
- [Toluene co-treated with ethylbenzene co-treated with Xylenes] results in increased expression of ACE mRNA (PMID 26018793)
- [Xylenes co-treated with Toluene] results in increased secretion of ALB protein (PMID 15895243)
- [Toluene co-treated with ethylbenzene co-treated with Xylenes] results in decreased expression of BMP8B mRNA (PMID 26018793)
- [Toluene co-treated with ethylbenzene co-treated with Xylenes] results in increased methylation of BMP8B gene (PMID 26018793)
- [Toluene co-treated with Xylenes co-treated with ethylbenzene] results in decreased expression of CACNG8 mRNA (PMID 33438815)
- [Toluene co-treated with Xylenes co-treated with ethylbenzene] results in increased methylation of CACNG8 gene (PMID 33438815)
- [Toluene co-treated with Xylenes co-treated with ethylbenzene] results in decreased expression of CAMKV mRNA (PMID 33438815)
- [Toluene co-treated with ethylbenzene co-treated with Xylenes] results in decreased methylation of CARMIL3 gene (PMID 26018793)
- [Toluene co-treated with ethylbenzene co-treated with Xylenes] results in increased expression of CARMIL3 mRNA (PMID 26018793)
- Toluene inhibits the reaction [lipopolysaccharide, E coli O55-B5 results in increased secretion of CCL2 protein] (PMID 36416909)
- [Toluene co-treated with ethylbenzene co-treated with Xylenes] results in decreased methylation of CDCP2 gene (PMID 26018793)
- [Toluene co-treated with ethylbenzene co-treated with Xylenes] results in increased expression of CDCP2 mRNA (PMID 26018793)
- Toluene inhibits the reaction [Acetylcholine results in increased activity of [CHRNA3 protein binds to CHRNB2 protein]] (PMID 15885267)
- Toluene inhibits the reaction [Acetylcholine results in increased activity of [CHRNA4 protein binds to CHRNB2 protein]] (PMID 15885267)
- Toluene inhibits the reaction [Acetylcholine results in increased activity of CHRNA7 protein] (PMID 15885267)
- [Toluene co-treated with ethylbenzene co-treated with Xylenes] results in decreased expression of CLCN4 mRNA (PMID 26018793)
- [Toluene co-treated with ethylbenzene co-treated with Xylenes] results in increased methylation of CLCN4 gene (PMID 26018793)
- [Toluene co-treated with Xylenes co-treated with ethylbenzene] results in decreased expression of CLIP2 mRNA (PMID 33438815)
- [Toluene co-treated with Xylenes co-treated with ethylbenzene] results in increased methylation of CLIP2 gene (PMID 33438815)
- [Toluene co-treated with Xylenes co-treated with ethylbenzene] results in decreased expression of CNTNAP3 mRNA (PMID 33438815)
- [Toluene co-treated with Xylenes co-treated with ethylbenzene] results in increased methylation of CNTNAP3 gene (PMID 33438815)
- CYP1A1 gene polymorphism affects the susceptibility to [Benzene co-treated with Toluene co-treated with ethylbenzene co-treated with Xylenes] (PMID 23138419)
- CYP2E1 gene polymorphism affects the susceptibility to Toluene (PMID 17292523)
- CYP2E1 protein alternative form results in increased metabolism of Toluene (PMID 20033806)
- CYP2E1 protein results in increased metabolism of Toluene (PMID 12464242, 18350910, 20033806)
- Ditiocarb inhibits the reaction [CYP2E1 protein results in increased metabolism of Toluene] (PMID 8558417)
- Smoke affects the reaction [Toluene affects the methylation of CYP2E1 promoter] (PMID 25963742)
- [Toluene co-treated with Xylenes co-treated with ethylbenzene] results in decreased expression of DISC1 mRNA (PMID 33438815)
- [Toluene co-treated with Xylenes] results in decreased expression of DISC1 mRNA (PMID 33438815)
- [Toluene co-treated with ethylbenzene co-treated with Xylenes] results in decreased methylation of DPT gene (PMID 26018793)
- [Toluene co-treated with ethylbenzene co-treated with Xylenes] results in increased expression of DPT mRNA (PMID 26018793)
- [Toluene co-treated with ethylbenzene co-treated with Xylenes] results in decreased methylation of ENTPD1 gene (PMID 26018793)
- [Toluene co-treated with ethylbenzene co-treated with Xylenes] results in increased expression of ENTPD1 mRNA (PMID 26018793)
- [Toluene co-treated with ethylbenzene co-treated with Xylenes] results in decreased expression of FEZ2 mRNA (PMID 26018793)
- [Toluene co-treated with ethylbenzene co-treated with Xylenes] results in increased methylation of FEZ2 gene (PMID 26018793)
- [Toluene co-treated with ethylbenzene co-treated with Xylenes] results in decreased expression of FLVCR1 mRNA (PMID 26018793)
- [Toluene co-treated with ethylbenzene co-treated with Xylenes] results in increased methylation of FLVCR1 gene (PMID 26018793)
- [Toluene co-treated with Xylenes co-treated with ethylbenzene] results in decreased expression of FMR1 mRNA (PMID 33438815)
- [Toluene co-treated with Xylenes co-treated with ethylbenzene] results in increased methylation of FMR1 gene (PMID 33438815)
- [Toluene co-treated with Xylenes] results in decreased expression of FMR1 mRNA (PMID 33438815)
- [Toluene co-treated with Xylenes] results in increased methylation of FMR1 gene (PMID 33438815)
- Toluene promotes the reaction [gamma-Aminobutyric Acid results in increased activity of [GABRA1 protein binds to GABRB1 protein]] (PMID 10825391)
- GLRA1 protein results in increased susceptibility to Toluene (PMID 10825391)
- Toluene affects the reaction [Glycine Agents results in increased activity of GLRA1 protein mutant form] (PMID 10825391)
- Toluene promotes the reaction [Glycine Agents results in increased activity of GLRA1 protein] (PMID 10825391)
- [Toluene co-treated with Xylenes co-treated with ethylbenzene] results in decreased expression of GLS2 mRNA (PMID 33438815)
- [Toluene co-treated with Xylenes co-treated with ethylbenzene] results in increased methylation of GLS2 gene (PMID 33438815)
- [Toluene co-treated with Xylenes co-treated with ethylbenzene] results in decreased expression of GRM1 mRNA (PMID 33438815)
- [Toluene co-treated with Xylenes] results in decreased expression of GRM1 mRNA (PMID 33438815)
- GSTM1 gene polymorphism affects the susceptibility to Toluene (PMID 17292523)
- GSTP1 gene polymorphism affects the susceptibility to Toluene (PMID 17292523)
- [Toluene co-treated with ethylbenzene co-treated with Xylenes] results in decreased expression of H3C15 mRNA (PMID 26018793)
- [Toluene co-treated with ethylbenzene co-treated with Xylenes] results in increased methylation of H3C15 gene (PMID 26018793)
- Acetylcysteine inhibits the reaction [Toluene results in increased expression of HMOX1 mRNA] (PMID 21144877)
- Toluene inhibits the reaction [lipopolysaccharide, E coli O55-B5 results in increased secretion of IL12B protein] (PMID 36416909)
- [Toluene co-treated with Xylenes co-treated with ethylbenzene] results in decreased expression of IL1RAPL1 mRNA (PMID 33438815)
- [Toluene co-treated with ethylbenzene co-treated with Xylenes] results in decreased expression of KLF4 mRNA (PMID 26018793)
- [Toluene co-treated with ethylbenzene co-treated with Xylenes] results in increased methylation of KLF4 gene (PMID 26018793)
- [Toluene co-treated with Xylenes co-treated with ethylbenzene] results in decreased expression of MALAT1 mRNA (PMID 33438815)
- Toluene results in increased expression of and results in increased secretion of MUC1 protein (PMID 33269480)
- [Toluene co-treated with ethylbenzene co-treated with Xylenes] results in decreased expression of NAMPT mRNA (PMID 26018793)
- [Toluene co-treated with ethylbenzene co-treated with Xylenes] results in increased methylation of NAMPT gene (PMID 26018793)
- [Toluene co-treated with Xylenes] results in decreased expression of NOTCH1 mRNA (PMID 33438815)
- [Toluene co-treated with Xylenes] results in increased methylation of NOTCH1 gene (PMID 33438815)
- [Toluene co-treated with ethylbenzene co-treated with Xylenes] results in decreased expression of OTX1 mRNA (PMID 26018793)
- [Toluene co-treated with ethylbenzene co-treated with Xylenes] results in increased methylation of OTX1 gene (PMID 26018793)
- [Toluene co-treated with ethylbenzene co-treated with Xylenes] results in decreased expression of PAPLN mRNA (PMID 26018793)
- [Toluene co-treated with ethylbenzene co-treated with Xylenes] results in increased methylation of PAPLN gene (PMID 26018793)
- Acetylcysteine inhibits the reaction [Toluene results in increased expression of PMAIP1 mRNA] (PMID 21144877)
- Acetylcysteine inhibits the reaction [Toluene results in increased expression of PTGS2 protein] (PMID 21801798)
- SB 203580 inhibits the reaction [Toluene results in increased expression of PTGS2 protein] (PMID 21801798)
- [Toluene co-treated with ethylbenzene co-treated with Xylenes] results in decreased expression of RAB11FIP1 mRNA (PMID 26018793)
- [Toluene co-treated with ethylbenzene co-treated with Xylenes] results in increased methylation of RAB11FIP1 gene (PMID 26018793)
- [Toluene co-treated with ethylbenzene co-treated with Xylenes] results in decreased expression of RP9P mRNA (PMID 26018793)
- [Toluene co-treated with ethylbenzene co-treated with Xylenes] results in increased methylation of RP9P gene (PMID 26018793)
- [Toluene co-treated with Xylenes co-treated with ethylbenzene] results in decreased expression of SHANK1 mRNA (PMID 33438815)
- [Toluene co-treated with Xylenes co-treated with ethylbenzene] results in decreased expression of SLITRK5 mRNA (PMID 33438815)
- [Toluene co-treated with Xylenes co-treated with ethylbenzene] results in decreased expression of SULT4A1 mRNA (PMID 33438815)
- [Toluene co-treated with Xylenes co-treated with ethylbenzene] results in increased methylation of SULT4A1 gene (PMID 33438815)
- [Toluene co-treated with Xylenes] results in decreased expression of SYT2 mRNA (PMID 33438815)
- Toluene inhibits the reaction [lipopolysaccharide, E coli O55-B5 results in increased secretion of TNF protein] (PMID 36416909)
- [Toluene co-treated with Xylenes co-treated with ethylbenzene] results in decreased expression of TP73 mRNA (PMID 33438815)
- [Toluene co-treated with Xylenes co-treated with ethylbenzene] results in increased methylation of TP73 gene (PMID 33438815)
- [Toluene co-treated with ethylbenzene co-treated with Xylenes] results in decreased expression of WASHC2C mRNA (PMID 26018793)
- [Toluene co-treated with ethylbenzene co-treated with Xylenes] results in increased methylation of WASHC2C gene (PMID 26018793)
- [Toluene co-treated with Xylenes co-treated with ethylbenzene] results in decreased expression of WNT7B mRNA (PMID 33438815)
- [Toluene co-treated with Xylenes co-treated with ethylbenzene] results in increased methylation of WNT7B gene (PMID 33438815)
- [Toluene co-treated with Xylenes co-treated with ethylbenzene] results in decreased expression of YTHDF1 mRNA (PMID 33438815)

Effects on cell and tissue processes:
- Toluene results in decreased benzene catabolic process, in Urine (PMID 30086327)
- [Toluene results in decreased benzene catabolic process] which results in decreased chemical synthesis of S-phenyl-N-acetylcysteine, in Urine (PMID 30086327)
- Toluene affects DNA methylation on cytosine within a CG sequence, in Blood (PMID 33438815)
- [Toluene co-treated with Xylenes] affects DNA methylation on cytosine within a CG sequence, in Blood (PMID 33438815)
- [Toluene co-treated with Xylenes co-treated with ethylbenzene] affects DNA methylation on cytosine within a CG sequence, in Blood (PMID 33438815)
- [Volatile Organic Compounds results in increased abundance of Toluene] which affects hemopoiesis, in Blood (PMID 31988427)
- [Volatile Organic Compounds results in increased abundance of Toluene] which affects leukocyte homeostasis, in Leukocytes (PMID 31988427)
- Toluene affects NMDA selective glutamate receptor signaling pathway, in Motor Cortex (PMID 30097702)
- [Volatile Organic Compounds results in increased abundance of Toluene] which affects platelet formation, in Blood Platelets (PMID 31988427)
- [Benzene co-treated with Toluene co-treated with ethylbenzene co-treated with Xylenes] results in decreased regulation of mitotic nuclear division, in Mouth Mucosa (PMID 23138419)
- Toluene affects regulation of NMDA receptor activity, in Motor Cortex (PMID 30097702)
- Toluene affects regulation of synaptic plasticity, in Motor Cortex (PMID 30097702)
- Toluene affects synaptic transmission, cholinergic, in Motor Cortex (PMID 30097702)
- Toluene affects synaptic transmission, glutamatergic, in Motor Cortex (PMID 30097702)
- Toluene results in decreased telomere maintenance, in Leukocytes (PMID 19772576)
